2-bromopropane
Mus musculus, Comparative Toxicogenomics Database, MeSH C103736

2-bromopropane results in decreased expression of mRNA:
- Tnf (PMID 12819374)
